Receptor: Pcdhb9
Organism: Mus musculus

Ligands in cell-cell communication lists:
Pcdhb9: listed by CellChatDB v2, ConnectomeDB2025; PCDH signalling; cell-cell contact; PMID 35253643, 32694982, 25171406
Pcdhb5: listed by CellChatDB v2; PCDH signalling; cell-cell contact; PMID 35253643, 32694982
Pcdhb7: listed by CellChatDB v2; PCDH signalling; cell-cell contact; PMID 35253643, 32694982